LSM1: pathway-derived functional interactions
Reactome functional interaction network. Organism: Homo sapiens.

LSM1 is acted on by [catalysis] DCP1A, DCP1B, DCP2, DDX6, EDC3, EDC4, XRN1.
LSM1 is functionally linked, without direction, to [same complex] LSM2, LSM3, LSM4, LSM5, LSM6, LSM7, PATL1.